Reactions and enzymes of one metabolic pathway
1. phosphatidylglycerophosphate + H2O = phosphatidylglycerol + phosphate
   enzyme: phosphatidylglycerophosphatase (EC 3.1.3.27) [Homo sapiens PTPMT1; Mus musculus Ptpmt1; Saccharomyces cerevisiae S288C GEP4; Escherichia coli K-12 pgpA, pgpB, pgpC; Arabidopsis thaliana PGPP1, PTPMT1, PTPMT2; Bacillus subtilis subsp. subtilis str. 168 pgpB, pgpP]
   note: natural substrates, generic
   ids: KEGG R02029; MetaCyc PGPPHOSPHA-RXN; BRENDA BR11741,BS446527
2. CDP-diacylglycerol + sn-glycerol 3-phosphate = CMP + 1-(3-sn-phosphatidyl)-sn-glycerol 3-phosphate
   enzyme: CDP-diacylglycerol-glycerol-3-phosphate 1-phosphatidyltransferase (EC 2.7.8.5) [Homo sapiens PGS1; Mus musculus Pgs1; Saccharomyces cerevisiae S288C PGS1; Escherichia coli K-12 pgsA; Arabidopsis thaliana PGPS1, PGPS2; Bacillus subtilis subsp. subtilis str. 168 pgsA]; CDP-diacylglycerol-serine O-phosphatidyltransferase (EC 2.7.8.8) [Saccharomyces cerevisiae S288C CHO1; Escherichia coli K-12 pssA; Bacillus subtilis subsp. subtilis str. 168 pssA]
   note: natural substrates
   ids: KEGG R01801; MetaCyc PHOSPHAGLYPSYN-RXN; SABIO-RK 276; BRENDA BR47986,BS358731
3. a phosphatidylglycerol + a phosphatidylethanolamine = a cardiolipin + ethanolamine
   enzyme:  (EC 2.7.8); cardiolipin synthase (CMP-forming) (EC 2.7.8.41) [Homo sapiens CRLS1; Mus musculus Crls1; Saccharomyces cerevisiae S288C CRD1; Arabidopsis thaliana CLS]; cardiolipin synthase C (EC 2.7.8.B11)
   note: natural substrates, generic
   ids: MetaCyc RXN0-7012; BRENDA BR51130
Gene names in square brackets are Swiss-Prot proteins with that EC number.

Pathway: cardiolipin biosynthesis III (MetaCyc pathway; reactions matched in BKMS-react)